Regulon: NrdR regulon
Species: Thermoanaerobacter italicus Ab9
Database: RegPrecise 3
Biological process: Deoxyribonucleotide biosynthesis
Effector: Deoxyribonucleotides
Regulator family: NrdR
Regulator locus tag: Thit_1471
Regulog: NrdR - Thermoanaerobacterales
Regulator type: Transcription factor
Regulation mode: repressor
Size: 3 genes in 2 operons
Method: comparative genomics reconstruction; positions are relative to the first gene's start codon

Regulated operons:
Operon nrdJ
  Sites: ACACAATAAAATGTAT at -72 (score 4.7); CCACAAAATATTGTGT at -41 (score 5.2)
  nrdJ (Thit_2029): Ribonucleotide reductase of class II (coenzyme B12-dependent) (EC 1.17.4.1) @ intein-containing
Operon nrdD-nrdG2
  Sites: ATACTAAATATTGGGT at -378 (score 4.9); ACACTATATTTTGTAG at -347 (score 5.3)
  nrdD (Thit_1661): Ribonucleotide reductase of class III (anaerobic), large subunit (EC 1.17.4.2)
  nrdG2 (Thit_1660): Ribonucleotide reductase of class III (anaerobic), activating protein (EC 1.97.1.4)
